An enzyme

Reaction
3,5-dibromo-4-hydroxybenzonitrile + 2 H2O = 3,5-dibromo-4-hydroxybenzoate + NH3

Reactions in KEGG
Bromoxynil + 2 H2O <=> 3,5-Dibromo-4-hydroxybenzoate + Ammonia (R04349)

Substrates
3,5-dibromo-4-hydroxybenzonitrile; H2O

Products
3,5-dibromo-4-hydroxybenzoate; NH3

Pathways
Fluorobenzoate degradation (map00364)
Microbial metabolism in diverse environments (map01120)

Name of this enzyme: bromoxynil nitrilase
EC 3.5.5.6
Class: Hydrolases > Acting on carbon-nitrogen bonds, other than peptide bonds > In nitriles
Systematic name: 3,5-dibromo-4-hydroxybenzonitrile aminohydrolase

Comment
Involved in the bacterial degradation of the herbicide bromoxynil. Highly specific.

Orthologs
bromoxynil nitrilase (bxn, K20806)

History
EC 3.5.5.6 created 1992

References
Stalker DM et al. Purification and properties of a nitrilase specific for the herbicide bromoxynil and corresponding nucleotide sequence analysis of the bxn gene. J Biol Chem 263:6310-4 (1988) PMID:2834373
